Automatic matches of the figure's words to Homo sapiens gene names (unchecked): CYP27A1, HSD3B7, CYP46A1, CH25H, CYP8B1, CYP7B1, CYP39A1, CYP7A1

Caption: The classic neutral pathway (left) is initiated by a highly regulated microsomal CYP7A1. The 7α-hydroxylation of cholesterol is the rate-determining step in this biochemical pathway. Produced 7αHC is then converted to C4 by HSD3B7. C4 is the branch point to CA and CDCA. The main stream of the acidic pathway (right) is initiated by mitochondrial CYP27A1. This enzyme has been shown to hydroxylate cholesterol to form 24HC, 25HC, 26HC and CA27-Δ-3β-ol, which are then rapidly 7α-hydroxylated by microsomal CYP7B1 for reducing their regulatory abilities. In patients with CYP7B1 deficiency, CA27-Δ-3β-ol is metabolized to CA24-Δ-3β-ol without 7α-hydroxylation. In human and mice, CH25H in the endoplasmic reticulum also converts cholesterol to 25HC. In addition, 24HC produced in the brain is carried to the liver by ApoE and is also metabolized as same manner. CYP39A1 and CYP7A1 are reported to have 7α-hydroxylation activity toward 24HC in the liver. All the 7α-hydroxylated sterols and CA27-Δ–3β,7α-diol are led to CA24-Δ–3β,7α-diol by the multiple reactions of side chain cleaving, which is ultimately converted to CDCA. Most recently, Cyp3α11 is reported for (25S)-26-hydroxylation of 7αHC in mouse evidencing that mouse is capable of synthesis of down-stream sterols and bile acids bypassing CYP27A1 and CYP7B1. In human hepatocytes, 24HC is reported to be metabolized not only to CDCA but also to CA. Also, in rabbit, 26HC is shown to be metabolized to CA. Bile acids are conjugated with the amino acids, taurine or glycine, by the action of amino acid N-acyltransferase (BAAT). Conjugated bile acids are secreted into bile via bile salt export pump (BSEP). In the colon, conjugated bile acids are de-conjugated and 7α-dehydroxylated by bacterial bile salt hydrolase (BSH) and 7α-dehydroxylase, respectively. Abbreviations: AKR1D1, aldo-keto reductase 1D1; CA, cholic acid; CDCA, chenodeoxycholic acid; CH25H, cholesterol 25-hydroxylase; CYP7A1, cholesterol 7α-hydroxylase; CYP7B1, oxysterol 7α-hydroxylase; CYP8B1, sterol 12α-hydroxylase; CYP27A1, sterol 27-hydroxylase; CYP39A1, oxysterol 7α-hydroxylase 2; C4, 7α-hydroxy-4-cholesten-3-one; DCA, deoxycholic acid; HSD3B7, 3β-hydroxy-Δ-C27-steroid oxidoreductase; LCA, lithocholic acid; MDCA, murideoxycholic acid; StarD1, steroidogenic acute regulatory protein; α-MCA, α-muricholic acid; β-MCA, β-muricholic acid; 3αHSD, 3α-hydroxysteroid dehydrogenase; 7αHC, 7α-Hydroxycholesterol; 24HC, 24(S)-hydroxycholesterol; 25HC, 25-hydroxycholesterol; 26HC, (25R)-26-hydroxycholesterol. Abbreviations of other sterol and bile acid intermediates are shown in .
Paper: The acidic pathway of bile acid synthesis: Not just an alternative pathway. William M. Pandak, et al. Liver Res. ;3(2):88-98. PMC6996149, F1
Pathway figure: Two major pathways of bile acid synthesis in mammalian liver
